Pathway figure: Inhibiting insulin and mTOR signaling by afatinib and crizotinib combination fosters broad cytotoxic effects in cutaneous malignant melanoma
Paper: Inhibiting insulin and mTOR signaling by afatinib and crizotinib combination fosters broad cytotoxic effects in cutaneous malignant melanoma. Ishani Das, et al. Cell Death Dis. 2020 Oct;11(10):882. PMC7576205, F6
Possible Homo sapiens genes, matched automatically to the figure's text: IGF1R, AXL, RPS6, IRS1, JAK2, GRB2, GAB2, MTOR, RPTOR, RPS6KB1

Caption: Combination treatment with afatinib and crizotinib blocks IRS-1and downstream effector pathways like AKT and RAS. Downstream mediators of the mTOR pathway- RPS6KB1 and RPS6 are also inhibited by the combination. Co-silencing of IRS-1 and RPS6 potentiates apoptotic cell death and ablates cellular proliferation. RTKs previously associated with BRAFi resistance like AXL and EPHA2 are downregulated in the combination resistance cell line, whereas the catalytic subunit of PI3K (p85) is upregulated.
